One subsystem of Recon3D, a genome-scale metabolic model of Homo sapiens, version 3.01: 24 reactions and 10 genes.

reaction | equation | compartment | EC | gene rule | PMID
3- (4-Hydroxyphenyl-)Lactate Formation | H+ + NADH + 3-(4-Hydroxyphenyl)Pyruvate -> NAD+ + 3-(4-Hydroxyphenyl)Lactate | mitochondrion | 1.1.1.222, 1.1.1.237 | - | 11583838, 12232327
4-Hydroxycinnamate Formation | 3-(4-Hydroxyphenyl)Lactate -> H2O + Trans-4-Coumarate | mitochondrion | 4.2.1.- | - | 11583838, 12232327
P-Coumaroyl Coenzyme A Formation | CoA + ATP + Trans-4-Coumarate -> P-Coumaroyl Coenzyme A + AMP + Diphosphate | mitochondrion | 6.2.1.12 | - | 11583838, 12232327
4-Hydroxybenzoyl Coenzyme A Formation | H2O + NAD+ + CoA + P-Coumaroyl Coenzyme A -> H+ + NADH + 4-Hydroxybenzoyl Coenzyme A + Acetyl Coenzyme A | mitochondrion | - | - | 11583838, 12232327
4-Hydroxybenzoate Formation | H2O + 4-Hydroxybenzoyl Coenzyme A -> H+ + CoA + 4-Hydroxybenzoate | mitochondrion | 3.1.2.23 | - | 11583838, 12232327
Hydroxybenzoate Decaprenyltransferase | 4-Hydroxybenzoate + All Trans Decaprenyl Diphosphate -> 3-Decaprenyl-4-Hydroxybenzoate + Diphosphate | mitochondrion | 2.5.1.39 | COQ2 | 15153069, 1965190, 7380842
Hydroxylation of 3-Decaprenyl-4-Hydroxybenzoate (NADH) | Oxygen + H+ + NADH + 3-Decaprenyl-4-Hydroxybenzoate -> H2O + NAD+ + 3-Decaprenyl-4,5-Dihdydroxybenzoate | mitochondrion | - | - | 11051212
Dihydroxydecaprenylbenzoate Methyltransferase | 3-Decaprenyl-4,5-Dihdydroxybenzoate + S-Adenosyl-L-Methionine -> H+ + S-Adenosyl-L-Homocysteine + 3-Decaprenyl-4-Hydroxy-5-Methoxybenzoate | mitochondrion | 2.1.1.114 | COQ3 | 10777520, 1965190, 7380842
3-Decaprenyl-4-Hydroxy-5-Methoxybenzoate Decarboxylation | H+ + 3-Decaprenyl-4-Hydroxy-5-Methoxybenzoate -> CO2 + 2-Decaprenyl-6-Methoxyphenol | mitochondrion | 4.1.1 | - | 11051212, 7380842
Ubiquinone Biosynthesis Monooxgenase Coq6 | Oxygen + 2-Decaprenyl-6-Methoxyphenol -> H2O + 2-Decaprenyl-6-Methoxy-1,4-Benzoquinone | mitochondrion | - | COQ6 or COQ6 | 11051212, 1965190, 7380842
Ubiquinone Biosynthesis Methyltransferase Coq5 | S-Adenosyl-L-Methionine + 2-Decaprenyl-6-Methoxy-1,4-Benzoquinone -> H+ + S-Adenosyl-L-Homocysteine + 2-Decaprenyl-6-Methoxy-3-Methyl-1,4-Benzoquinone | mitochondrion | - | - | 10777520, 1965190, 7380842
Ubiquinone Biosynthesis Coq7 | Oxygen + H+ + NADPH + 2-Decaprenyl-6-Methoxy-3-Methyl-1,4-Benzoquinone -> H2O + NADP+ + 2-Decaprenyl-5-Hydroxy-6-Methoxy-3-Methyl-1,4-Benzoquinone | mitochondrion | 3.1.1.1 | COQ7 | 11051212, 1965190, 7380842
Methyltransferase Coq3 | S-Adenosyl-L-Methionine + 2-Decaprenyl-5-Hydroxy-6-Methoxy-3-Methyl-1,4-Benzoquinone -> H+ + S-Adenosyl-L-Homocysteine + Ubiquinone-10 | mitochondrion | - | COQ3 | 10777520, 11051212, 1965190, 7380842
HMR 6907 | Oxygen + 3 H+ + NADPH + 2-Decaprenyl-6-Methoxyphenol -> H2O + NADP+ + 2-Methoxy-6-All Trans-Decaprenyl-2-Methoxy-1,4-Benzoquinol | mitochondrion | 1.14.13.- | COQ6 | -
2-Methoxy-6-Polyprenyl-1, 4-Benzoquinol Methylase | S-Adenosyl-L-Methionine + 2-Methoxy-6-All Trans-Decaprenyl-2-Methoxy-1,4-Benzoquinol -> H+ + S-Adenosyl-L-Homocysteine + 6-Methoxy-3-Methyl-2-All-Trans-Decaprenyl-1,4-Benzoquinol | mitochondrion | 2.1.1.201 | COQ5 | -
HMR 6909 | Oxygen + H+ + NADPH + 6-Methoxy-3-Methyl-2-All-Trans-Decaprenyl-1,4-Benzoquinol -> H2O + NADP+ + 3-Demethylubiquinol-10 | mitochondrion | 1.14.-.- | COQ7 | -
3-Demethylubiquinol 3-O-Methyltransferase | S-Adenosyl-L-Methionine + 3-Demethylubiquinol-10 -> 3 H+ + S-Adenosyl-L-Homocysteine + Ubiquinol-10 | mitochondrion | 2.1.1.64 | COQ3 | -
Hydroxylation of 3-Decaprenyl-4-Hydroxybenzoate (NADPH) | Oxygen + H+ + NADPH + 3-Decaprenyl-4-Hydroxybenzoate -> H2O + NADP+ + 3-Decaprenyl-4,5-Dihdydroxybenzoate | mitochondrion | - | - | 11051212
HMR_7165 | L-Cysteine -> H2O + Protein-L-Cysteine | cytosol | - | - | -
Farnesyl-Diphosphate:Protein-Cysteine Farnesyltransferase | Farnesyl Diphosphate + Protein-L-Cysteine -> Diphosphate + S-Farnesyl Protein | cytosol | 2.5.1.58 | CHURC1-FNTB or FNTA or FNTB | -
Caax Protease | H2O + S-Farnesyl Protein -> Protein C-Terminal S-Farnesyl-L-Cysteine | cytosol | 3.4.22.- | - | -
S-Adenosyl-L-Methionine:Protein-C-Terminal-S-Farnesyl-L-Cysteine O-Methyltransferase | S-Adenosyl-L-Methionine + Protein C-Terminal S-Farnesyl-L-Cysteine -> H+ + S-Adenosyl-L-Homocysteine + Protein C-Terminal S-Farnesyl-L-Cysteine Methyl Ester | cytosol | 2.1.1.100 | ICMT | -
HMR_7169 | H2O + Protein C-Terminal S-Farnesyl-L-Cysteine Methyl Ester -> Farnesylcysteine | cytosol | - | - | -
Prenylcysteine Oxidase | H2O + Oxygen + Farnesylcysteine -> Hydrogen Peroxide + L-Cysteine + Farnesal | cytosol | 1.8.3.5, 1.8.3.6 | PCYOX1 | -

Subsystem: Ubiquinone synthesis